L-serine biosynthesis in Streptococcus sanguinis (strain SK36)

Class: Amino-acid biosynthesis

Sub-pathway: L-serine from 3-phospho-D-glycerate
Step 2 of 3: Phosphoserine aminotransferase, gene serC (SSA_1715), UniProt A3CPJ2, EC 2.6.1.52
  O-phospho-L-serine + 2-oxoglutarate = 3-phosphooxypyruvate + L-glutamate [RHEA:14329]
  4-(phosphooxy)-L-threonine + 2-oxoglutarate = (R)-3-hydroxy-2-oxo-4-phosphooxybutanoate + L-glutamate [RHEA:16573]
  Cofactors: pyridoxal 5'-phosphate
  Location: Cytoplasm
  Function: Catalyzes the reversible conversion of 3-phosphohydroxypyruvate to phosphoserine and of 3-hydroxy-2-oxo-4-phosphonooxybutanoate to phosphohydroxythreonine.
  Evidence for the pathway: by sequence model
